Reaction: 3,3',5'-triiodo-L-thyronine + UDP-alpha-D-glucuronate = UDP + 3,3',5'-triiodo-L-thyronine-beta-D-glucuronoside + H(+)
Mass and charge balanced.

The same reaction in each source database:
- BiGG: H+ + UDP C9H11N2O12P2 + 3,3',5'-triiodo-L-thyronine-beta-D-glucuronoside = UDP-D-glucuronate + 3,3',5' - triiodothyronine

Names: RE0921

Source identifiers: BiGG RE0921R
MetaNetX MNXR103483
